Data on one enzyme class from the literature (BRENDA) (part 1 of 2)
Reaction: pretRNA = a 3'-half-tRNA molecule with a 5'-OH end + a 5'-half-tRNA molecule with a 2',3'-cyclic phosphate end + an intron with a 2',3'-cyclic phosphate and a 5'-hydroxyl terminus

Reaction and mechanism:
- pretRNA = a 3'-half-tRNA molecule with a 5'-OH end + a 5'-half-tRNA molecule with a 2',3'-cyclic phosphate end + an intron with a 2',3'-cyclic phosphate and a 5'-hydroxyl terminus (active site structure, the catalytic triad is formed by His257, Lys287, and Tyr246); Archaeoglobus fulgidus [Zhang 2004]
- pretRNA = a 3'-half-tRNA molecule with a 5'-OH end + a 5'-half-tRNA molecule with a 2',3'-cyclic phosphate end + an intron with a 2',3'-cyclic phosphate and a 5'-hydroxyl terminus (mechanism); Methanocaldococcus jannaschii, Xenopus laevis [Li 1998, Fruscoloni 2001]
- pretRNA = a 3'-half-tRNA molecule with a 5'-OH end + a 5'-half-tRNA molecule with a 2',3'-cyclic phosphate end + an intron with a 2',3'-cyclic phosphate and a 5'-hydroxyl terminus (mechanism of substrate recognition); Saccharomyces cerevisiae, Xenopus laevis, Saccharolobus solfataricus [Fabbri 1998, Di Nicola Negri 1997]
- pretRNA = a 3'-half-tRNA molecule with a 5'-OH end + a 5'-half-tRNA molecule with a 2',3'-cyclic phosphate end + an intron with a 2',3'-cyclic phosphate and a 5'-hydroxyl terminus (structural requirements of substrate); Triticum aestivum, Arabidopsis thaliana [Akama 2000b]
- pretRNA = a 3'-half-tRNA molecule with a 5'-OH end + a 5'-half-tRNA molecule with a 2',3'-cyclic phosphate end + an intron with a 2',3'-cyclic phosphate and a 5'-hydroxyl terminus (substrate recognition and binding structure and mechanism, catalytic mechanism, the catalytic triad is formed by His257, Lys287, and Tyr246, overview); Archaeoglobus fulgidus [Xue 2006]
- pretRNA = a 3'-half-tRNA molecule with a 5'-OH end + a 5'-half-tRNA molecule with a 2',3'-cyclic phosphate end + an intron with a 2',3'-cyclic phosphate and a 5'-hydroxyl terminus (substrate recognition mechanism); Nanoarchaeum equitans [Randau 2005]

Natural substrates and products:
- AFU-EndA has narrow substrate specificity, overview; Archaeoglobus fulgidus [Hirata 2011]
- Aeropyrum pernix expresses precursor-tRNAs with canonical or non-canonical introns at various positions. APE splicing endonuclease removes both types of introns, including the non-canonical introns, without any nucleotide modification. E.g. three tRNAThr species are transcribed and subsequently matured to functional tRNAs. During maturation, introns in two of them are cleaved from standard and non-standard positions, APE-EndA has broad substrate specificity, overview; Aeropyrum pernix [Hirata 2011]
- the enzyme is required for tRNA maturation removing an intervening sequence element from the tRNA precursor; Nanoarchaeum equitans [Randau 2005]
- the enzyme is responsible for recognition and excision of nuclear tRNA and all archeal introns; Saccharolobus solfataricus [Calvin 2005]
- pre-tRNA + H2O -> ?; Archaeoglobus fulgidus [Tocchini-Valentini 2007]
- pre-tRNA + H2O -> tRNA containing 5'hydroxy and 2',3'-cyclic phosphate termini; Thermoplasma acidophilum [Kim 2007]
- pre-tRNA -> ? (processing of multiple-intron-containing pretRNA. In these multiple-intron-containing pretRNAs, the introns are nested one inside the other and the pretRNA folds into a conformation that presumably allows the splicing of the last intron only after the splicing of the others. The tRNA splicing endonuclease and the ligase, through a series of cleavages and ligations, should lead to the formation of mature tRNA); Saccharolobus solfataricus, Methanocaldococcus jannaschii [Tocchini-Valentini 2009]
- pretRNA -> a 3'-half-tRNA molecule with a 5'-OH end + a 5'-half-tRNA molecule with a 2',3'-cyclic phosphate end + an intron with a 2',3'-cyclic phosphate and a 5'-hydroxyl terminus; Saccharomyces cerevisiae, Sulfurisphaera tokodaii, Sulfurisphaera tokodaii 7, Schizosaccharomyces pombe, Archaeoglobus fulgidus, Methanocaldococcus jannaschii, Saccharolobus solfataricus, Saccharolobus solfataricus 98/2, Homo sapiens [Dhungel 2012, Yamazaki 2011, Tocchini-Valentini 2011, Tocchini-Valentini 2012, Popow 2011]
- siRNA + H2O -> ? (RNA kinase responsible for the phosphorylation at the 5' position of tRNA 3' exons); Homo sapiens [Weitzer 2007b]
- tRNA + H2O -> ?; Escherichia coli, Saccharolobus solfataricus [Lu 2008, Calvin 2007]
- tRNA + H2O -> tRNA containing 5'hydroxy and 2',3'-cyclic phosphate termini (The enzyme is responsible for the excision of introns from nuclear transfer RNA (tRNA) and all archaeal RNAs.); Saccharomyces cerevisiae [Calvin 2008b]
- tRNA precursor -> a 3'-half-tRNA molecule with a 5'-OH end + a 5'-half-tRNA molecule with a 2',3'-cyclic phosphate end + an intron with a 2',3'-cyclic phosphate and a 5'-hydroxyl terminus; Xenopus laevis, Saccharomyces cerevisiae, Saccharomyces cerevisiae M304, Haloferax volcanii, Saccharomyces cerevisiae 20B-12-1, Homo sapiens, Triticum aestivum [Attardi 1985, Peebles 1983, Thompson 1989, Thompson 1988, Green 1990, Gandini-Attardi 1990, Thompson 1990, Miao 1993, Stange 1988, Baldi 1992]

Substrates and products:
- Sulfolobus tokodaii tRNATrp precursor as a substrate; Aeropyrum pernix [Okuda 2011]
- enzyme contains two functionally independent active sites for 5 and 3 splicing; Saccharomyces cerevisiae, Xenopus laevis [Trotta 1997, Di Nicola Negri 1997]
- epsilon2 endonuclease cleaves both canonical and noncanonical bulge-helix-bulge motifs, BHB motif, both strict and relaxed; Candidatus Micrarchaeum acidiphilum [Fujishima 2011]
- structural requirements of substrate; Triticum aestivum, Arabidopsis thaliana [Akama 2000b]
- the enzyme cleaves noncanonical bulge-helix-bulge motifs of joined tRNA halves, e.g. of tRNAGlu, tRNAGln, and tRNALys, and removes an intervening sequence element from the tRNA precursor, cleavage pattern determination, overview; Nanoarchaeum equitans [Randau 2005]
- the enzyme cleaves tRNA substrates containing bulge-helix-bulge, BHB, motifs and bulge-helix-loop, BHL, motifs, specificity for noncanonical and canonical motifs, cis and trans splicing motifs, overview; Saccharolobus solfataricus [Tocchini-Valentini 2005]
- the enzyme cleaves tRNA substrates containing bulge-helix-bulge, BHB, motifs, but not bulge-helix-loop, BHL, motifs, specificity for noncanonical and canonical motifs, cis and trans splicing motifs, overview; Xenopus laevis, Methanocaldococcus jannaschii, Archaeoglobus fulgidus [Tocchini-Valentini 2005]
- the enzyme cleaves two phosphodiester bonds within folded precursor RNAs during intron removal producing functional RNAs required for protein synthesis, the enzyme binds to bulge-helix-bulge motifs of RNA containing a noncleaved and a cleaved splice site, the enzyme the dimer recognizes cooperatively a flipped-out bulge base and stabilizes sharply bent bulge backbones that are poised for an in-line cleavage reaction; Archaeoglobus fulgidus [Xue 2006]
- the enzyme of Sulfolobus solfataricus shows a broader substrate specificity; Saccharolobus solfataricus [Calvin 2005]
- the enzyme recognizes a bulge-helix-bulge motif; Schizosaccharomyces pombe, Archaeoglobus fulgidus, Methanocaldococcus jannaschii, Saccharolobus solfataricus, Saccharolobus solfataricus 98/2 [Tocchini-Valentini 2011]
- the enzyme recognizes a unique RNA motif that consists of two three-nucleotide bulges separated by a four base-pair helix, known as the bulge-helix-bulge motif, BHB motif; Archaeoglobus fulgidus [Zhang 2004]
- the heteromeric enzyme complex is composed of two components which are both required for catalytic activity, analysis of reaction products with synthetic tRNA substrate, overview; Sulfurisphaera tokodaii, Sulfurisphaera tokodaii 7 [Yoshinari 2005a]
- 3'-phospho-double stranded-RNA -> ?; Homo sapiens [Popow 2011]
- 5'-AAGCGACCGACC*AUA*GCUGCA-3' + H2O -> ?; Archaeoglobus fulgidus [Calvin 2008a]
- 5'-AAUGCAGCGGUC*AAA*GGUCGC-3' + H2O -> ?; Archaeoglobus fulgidus [Calvin 2008a]
- pre-t-RNAarcheuka + H2O -> ?; Xenopus laevis [Fruscoloni 2001]
- pre-t-RNAarcheuka + H2O -> ? (hybrid pre-tRNA molecule derived from yeast and archaea); Saccharomyces cerevisiae, Xenopus laevis, Saccharolobus solfataricus [Fabbri 1998]
- pre-tRNA -> ?; Saccharolobus solfataricus, Methanocaldococcus jannaschii [Tocchini-Valentini 2009]
- pre-tRNAArg -> ?; Sulfurisphaera tokodaii, Sulfurisphaera tokodaii 7 [Yoshinari 2005b]
- pre-tRNALeu -> ?; Sulfurisphaera tokodaii, Sulfurisphaera tokodaii 7 [Yoshinari 2005b]
- pre-tRNATrp -> ?; Sulfurisphaera tokodaii, Sulfurisphaera tokodaii 7 [Yoshinari 2005b]
- pretRNA -> ?; Archaeoglobus fulgidus [Calvin 2008a]
- tRNA + H2O -> ? (enzymatically active component of the tRNA splicing endonuclease); Homo sapiens [Weitzer 2007a]
- tRNA precursor -> a 3'-half-tRNA molecule with a 5'-OH end + a 5'-half-tRNA molecule with a 2',3'-cyclic phosphate end + an intron with a 2',3'-cyclic phosphate and a 5'-hydroxyl terminus; Methanocaldococcus jannaschii, Saccharomyces cerevisiae, Xenopus laevis, Saccharolobus solfataricus, Haloferax volcanii, Arabidopsis thaliana, Archaeoglobus fulgidus, Chlamydomonas reinhardtii, Triticum aestivum [Li 1998, Fabbri 1998, Kleman-Leyer 1997, Trotta 1997, Yoshihisa 2003, Fruscoloni 2001, Di Nicola Negri 1997, Akama 2000a, Li 2000, Stephens 1997, Akama 2000b]
- tRNA precursor -> a 3'-half-tRNA molecule with a 5'-OH end + a 5'-half-tRNA molecule with a 2',3'-cyclic phosphate end + an intron with a 2',3'-cyclic phosphate and a 5'-hydroxyl terminus (cleaves both 3'- and 5'-nicked pre-tRNAPhe); Saccharomyces cerevisiae, Saccharomyces cerevisiae 20B-12-1 [Miao 1993]
- tRNA precursor -> a 3'-half-tRNA molecule with a 5'-OH end + a 5'-half-tRNA molecule with a 2',3'-cyclic phosphate end + an intron with a 2',3'-cyclic phosphate and a 5'-hydroxyl terminus (cleaves pre-tRNA in a random order creating two routes for removal of the introns from pre-tRNA); Saccharomyces cerevisiae, Saccharomyces cerevisiae 20B-12-1 [Miao 1993]
- tRNA precursor -> a 3'-half-tRNA molecule with a 5'-OH end + a 5'-half-tRNA molecule with a 2',3'-cyclic phosphate end + an intron with a 2',3'-cyclic phosphate and a 5'-hydroxyl terminus (differences in distance and relative helical orientation of the splice sites in plant pre-tRNAs versus pre-tRNAs from other organisms are tolerated by the vertebrate splicing endonuclease, but not at all by the plant enzyme); Homo sapiens, Triticum aestivum [Stange 1988]
- tRNA precursor -> a 3'-half-tRNA molecule with a 5'-OH end + a 5'-half-tRNA molecule with a 2',3'-cyclic phosphate end + an intron with a 2',3'-cyclic phosphate and a 5'-hydroxyl terminus (does not require intact mature tRNA structure in the substrate); Haloferax volcanii [Thompson 1989, Thompson 1988]
- tRNA precursor -> a 3'-half-tRNA molecule with a 5'-OH end + a 5'-half-tRNA molecule with a 2',3'-cyclic phosphate end + an intron with a 2',3'-cyclic phosphate and a 5'-hydroxyl terminus (endonucleolytic cleavage of pre-tRNA, producing 5'-hydroxyl and 2',3'-cyclic phosphate termini); Xenopus laevis, Saccharomyces cerevisiae, Saccharomyces cerevisiae M304, Haloferax volcanii [Attardi 1985, Peebles 1983, Thompson 1989, Thompson 1988]
- tRNA precursor -> a 3'-half-tRNA molecule with a 5'-OH end + a 5'-half-tRNA molecule with a 2',3'-cyclic phosphate end + an intron with a 2',3'-cyclic phosphate and a 5'-hydroxyl terminus (participation of the intron in the splicing reaction); Xenopus laevis [Baldi 1992]
- tRNA precursor -> a 3'-half-tRNA molecule with a 5'-OH end + a 5'-half-tRNA molecule with a 2',3'-cyclic phosphate end + an intron with a 2',3'-cyclic phosphate and a 5'-hydroxyl terminus (precise and accurate excision of the intron from halobacterial tRNATrp precursor); Haloferax volcanii [Thompson 1989, Thompson 1988]
- tRNA precursor -> a 3'-half-tRNA molecule with a 5'-OH end + a 5'-half-tRNA molecule with a 2',3'-cyclic phosphate end + an intron with a 2',3'-cyclic phosphate and a 5'-hydroxyl terminus (specific for halobacterial tRNATrp substrates, does not remove the intron from a yeast pre-tRNAPhe substrate); Haloferax volcanii [Thompson 1988]
- tRNA precursor -> a 3'-half-tRNA molecule with a 5'-OH end + a 5'-half-tRNA molecule with a 2',3'-cyclic phosphate end + an intron with a 2',3'-cyclic phosphate and a 5'-hydroxyl terminus (specifically removing the intron); Saccharomyces cerevisiae, Saccharomyces cerevisiae M304 [Peebles 1983]
- tRNA precursor -> a 3'-half-tRNA molecule with a 5'-OH end + a 5'-half-tRNA molecule with a 2',3'-cyclic phosphate end + an intron with a 2',3'-cyclic phosphate and a 5'-hydroxyl terminus (structural alterations in mutant precursors of yeast tRNALeu which behave as defective substrates); Xenopus laevis [Attardi 1985]
- tRNA precursor -> a 3'-half-tRNA molecule with a 5'-OH end + a 5'-half-tRNA molecule with a 2',3'-cyclic phosphate end + an intron with a 2',3'-cyclic phosphate and a 5'-hydroxyl terminus (substrate recognition at the exon-intron boundary region); Haloferax volcanii [Thompson 1989, Thompson 1990]

Metals and ions:
- Ca2+ (Mg2+ or Ca2+ required); Haloferax volcanii [Thompson 1988]
- Mg2+; Sulfurisphaera tokodaii, Xenopus laevis, Saccharolobus solfataricus, Methanocaldococcus jannaschii, Archaeoglobus fulgidus, Nanoarchaeum equitans [Yoshinari 2005a, Tocchini-Valentini 2005, Randau 2005]
- Mg2+ (Mg2+ or Ca2+ required); Haloferax volcanii [Thompson 1988]
- Mg2+ (required); Xenopus laevis, Haloferax volcanii, Archaeoglobus fulgidus, Aeropyrum pernix, Candidatus Micrarchaeum acidiphilum [Attardi 1985, Thompson 1988, Hirata 2011, Fujishima 2011]

Activators (+):
- nonionic detergents (stimulate activity of the endonuclease in the membrane fraction); Saccharomyces cerevisiae [Peebles 1983]
- spermidine (or spermine required); Saccharomyces cerevisiae [Peebles 1983]
- spermidine (required); Haloferax volcanii [Thompson 1989, Thompson 1988]
- spermine (or spermidine required, enhances extent and accuracy of cleavage, degree of stimulation varies with the pre-tRNA substrate); Saccharomyces cerevisiae [Peebles 1983]

Inhibitors (-):
- Co2+; Saccharomyces cerevisiae [Peebles 1983]
- Fe2+; Saccharomyces cerevisiae [Peebles 1983]
- Mg2+; Haloferax volcanii [Thompson 1989]
- Mg2+ (at high concentrations); Saccharomyces cerevisiae [Peebles 1983]
- Mn2+; Saccharomyces cerevisiae [Peebles 1983]
- monovalent cations (at 50 mM); Haloferax volcanii [Thompson 1989]
- monovalent cations (at high concentrations); Saccharomyces cerevisiae [Peebles 1983]
- Ni2+; Saccharomyces cerevisiae [Peebles 1983]
- p-hydroxymercuribenzoate; Saccharomyces cerevisiae [Peebles 1983]
- Zn2+; Saccharomyces cerevisiae [Peebles 1983]

KM:
- 0.00025 mM for pretRNA (wild-type protein, substrate: 5'-AAGCGACCGACC*AUA*GCUGCA-3' or 5'-AAUGCAGCGGUC*AAA*GGUCGC-3'); Archaeoglobus fulgidus [Calvin 2008a]

Function:
- APE-EndA possesses a Crenarchaea specific loop, which is responsible for the broad substrate specificity of APE-EndA. Lys44 in CSL functions as the RNA recognition site; Aeropyrum pernix [Hirata 2011]
- EndA from Aeropyrum pernix also possesses an extra loop region that is characteristic of crenarchaeal EndAs, the conserved lysine residue Lys44 in the loop is important for endonuclease activity, substrate docking modeling, overview; Aeropyrum pernix [Okuda 2011]
- introduction of the Crenarchaea specific loop, CSL, eg.e from Aeropyrum pernix EndA, into AFU-EndA enhances its intron-cleaving activity irrespective of the position or motif of the intron; Archaeoglobus fulgidus [Hirata 2011]
- evolution (in Archaea, three types of splicing endonuclease are produced, homotetrameric: alpha4, homodimeric: alpha2, and heterotetrameric: (alphabeta)2. epsilon2 endonuclease represents a fourth type: epsilon2. The presence of an epsilon2 endonuclease in an archaeon deeply branched within Euryarchaeota represents an example of the coevolution of tRNA and their processing enzymes. The ancestral alpha4 endonuclease is assumed to have undergone two independent gene duplication events giving rise to alpha2 and (alphabeta)2 architecture via subfunctionalization, while most of the (alphabeta)2 endonucleases and korarchaeal a2 endonuclease have acquired extra insertion sequences that interact with BHB motif to broaden their substrate specificity. Transition of splicing endonuclease from alpha4 to epsilon2 type, overview); Candidatus Micrarchaeum acidiphilum [Fujishima 2011]
- evolution (the crenarchaeal heterotetrameric EndAs can be further classified into two subfamilies based on the size of the structural subunit. Subfamily A possesses a structural subunit similar in size to the catalytic subunit, whereas subfamily B possesses a structural subunit significantly smaller than the catalytic subunit); Aeropyrum pernix [Okuda 2011]
- malfunction (deleted key control elements to deregulate I-TevI expression at early and middle times post T4 infection. Deregulation of I-TevI, or of a catalytically inactive variant, generates a thymidine-dependent phenotype that is caused by a reduction in td intron splicing, deregulated I-TevI expression results in defective td intron splicing and overproduction of a truncated thymidylate synthase protein. Prematurely terminating I-TevI translation restores td splicing, full-length TS synthesis, and rescues the thymidine-dependent phenotype, overview); Tequatrovirus T4 [Gibb 2010]
- malfunction (epleting HSPC117 by RNA interference abolishes interstrand ligation and impaires processing of pre-tRNA transcripts into mature tRNA in cell extracts); Homo sapiens [Popow 2011]
- malfunction (mutations in human EndA cause neurological disorders including pontocerebellar hypoplasia and progressive microcephaly); Homo sapiens [Hirata 2019]
- physiological function (EndA function is required for brain development in humans. Human EndA complex (TSen2, TSen15, TSen34, and TSen54) cleaves introns from pre-tRNAs, and the TSen2 subunit is involved in pre-mRNA'3 end formation); Homo sapiens [Hirata 2019]
- physiological function (tRNA splicing endonucleases are involved in the processing of pre-tRNA molecules); Candidatus Micrarchaeum acidiphilum [Fujishima 2011]
- physiological function (the td group I intron interrupting the thymidylate synthase gene of phage T4 is a mobile intron that encodes the homing endonuclease I-TevI. Efficient RNA splicing of the intron is required to restore function of the thymidylate synthase gene, while expression of I-TevI from within the intron is required to initiate intron mobility. Stringent translational control of I-TevI evolved to prevent the ribosome from disrupting key structural elements of the td intron that are required for splicing and thymidylate synthase function at early and middle times post T4 infection); Tequatrovirus T4 [Gibb 2010]

Enzyme: EC 4.6.1.16: tRNA-intron lyase.
Class: Lyases > Phosphorus-oxygen lyases > Phosphorus-oxygen lyases (only sub-subclass identified to date)
Synonyms: AF endonuclease, AFN, AF_0900, archaeal pre-tRNA splicing endonuclease, ARMAN-2 EndA, EndA, EndATa, epsilon2 endonuclease, Gamma-toxin, hClp1, HEAB, homing endonuclease, HSPC117, I-TevI, intron-encoded endonuclease, MJ1424, More, nuclease, transfer ribonucleate intron endoribo-, pre-tRNA splicing endonuclease, RNA splicing endonuclease, RNA-splicing endonuclease, Sen2, splicing endonuclease, ssol_1416, STK_03580, three-unit tRNA splicing endonuclease, transfer ribonucleate intron endoribonuclease, transfer splicing endonuclease, tRNA anticodon nucleases (ACNs), tRNA endonuclease, tRNA intron endonuclease, tRNA intron-splicing endonuclease, tRNA SEN, tRNA splicing endonuclease, tRNA splicing ligase, tRNA-intron endonuclease, tRNA-splicing endonuclease, tRNATRPintron endonuclease
MetaCyc pathways: tRNA splicing I; tRNA splicing II
Protein:
- Xenopus laevis, Saccharomyces cerevisiae, Saccharomyces cerevisiae M304, Haloferax volcanii, Saccharomyces cerevisiae 20B-12-1, Homo sapiens, Triticum aestivum, Methanocaldococcus jannaschii, Saccharolobus solfataricus, Archaeoglobus fulgidus, Chlamydomonas reinhardtii, Arabidopsis thaliana, Nanoarchaeum equitans, Escherichia coli, Tequatrovirus T4, Methanocaldococcus jannaschii DSM 2661, Schizosaccharomyces pombe [Attardi 1985, Peebles 1983, Thompson 1989, Thompson 1988, Green 1990, Gandini-Attardi 1990, Thompson 1990, Miao 1993, Stange 1988, Baldi 1992, Li 1998, Fabbri 1998, Kleman-Leyer 1997, Trotta 1997, Yoshihisa 2003, Fruscoloni 2001, Di Nicola Negri 1997, Li 2000, Stephens 1997, Akama 2000b, Randau 2005, Xue 2006, Lu 2008, Calvin 2008a, Budde 2008]
- further papers [Weitzer 2007a, Calvin 2008b, Yoshihisa 2007, Calvin 2007, Weitzer 2007b, Gibb 2010, Hirata 2011, Tocchini-Valentini 2009, Putti 2013, Dhungel 2012, Tocchini-Valentini 2011, Tocchini-Valentini 2012, Popow 2011]
- gene AFN; Archaeoglobus fulgidus [Zhang 2004]
- gene ARCFU; Archaeoglobus fulgidus [Tocchini-Valentini 2005]
- gene METJA; Methanocaldococcus jannaschii [Tocchini-Valentini 2005]
- gene SULSO; Saccharolobus solfataricus [Tocchini-Valentini 2005]
- gene XENLA; Xenopus laevis [Tocchini-Valentini 2005]
- genes endo1 and endo2; Saccharolobus solfataricus [Calvin 2005]
- heteromeric enzyme complex composed of two components; Sulfurisphaera tokodaii, Sulfurisphaera tokodaii 7 [Yoshinari 2005a]
- APE_0685 (Q9YE85); Aeropyrum pernix, Aeropyrum pernix ATCC 700893 [Hirata 2011, Hirata 2019]
- D0KSD0; Saccharolobus solfataricus, Saccharolobus solfataricus 98/2 [Tocchini-Valentini 2011]
- endA (O29362); Archaeoglobus fulgidus, Archaeoglobus fulgidus ATCC 49558 [Tocchini-Valentini 2007, Tocchini-Valentini 2011, Hirata 2019]
- endA (Q58819); Methanocaldococcus jannaschii, Methanocaldococcus jannaschii ATCC 43067 [Tocchini-Valentini 2011, Tocchini-Valentini 2012, Hirata 2019]
- endA (Q74MP4); Nanoarchaeum equitans [Hirata 2019]
- endA (Q8ZVI1); Pyrobaculum aerophilum, Pyrobaculum aerophilum ATCC 51768 [Hirata 2019]
- endA (Q975R3); Sulfurisphaera tokodaii, Sulfurisphaera tokodaii 7 [Yamazaki 2011]
- endA (Q975R3), STK_03225 (F9VMU0) (heteromeric enzyme complex is composed of two components which are both required for catalytic activity); Sulfurisphaera tokodaii, Sulfurisphaera tokodaii 7 [Yoshinari 2005b]
- endA (Q9HIY5); Thermoplasma acidophilum, Thermoplasma acidophilum ATCC 25905 [Kim 2007, Hirata 2019]
- endA (Q9YBF1); Aeropyrum pernix [Okuda 2011]
- MK0397 (Q8TGZ5); Methanopyrus kandleri [Hirata 2019]
- SEN1 (Q9M1E8); Arabidopsis thaliana [Akama 2000a]
- SEN2 (P16658), SEN34 (P39707), SEN15 (Q04675), SEN54 (Q02825) (P16658: subunit Sen2, P39707: subunit Sen34, Q04675: subunit Sen15, Q02825: subunit 54); Saccharomyces cerevisiae, Saccharomyces cerevisiae ATCC 204508 [Hirata 2019]
- TSEN2 (Q8NCE0), TSEN34 (Q9BSV6), TSEN15 (Q8WW01), TSEN54 (Q7Z6J9) (Q8NCE0: subunit Sen2, Q9BSV6: subunit Sen34, Q8WW01: subunit Sen15, Q7Z6J9: subunit 54); Homo sapiens [Hirata 2019]
- UNLARM2_0797 (C7DIA5); Candidatus Micrarchaeum acidiphilum, Candidatus Micrarchaeum acidiphilum ARMAN-2 [Hirata 2012, Hirata 2019]
- UNLARM2_0797 (C7DIA5) (ARMAN-2); Candidatus Micrarchaeum acidiphilum [Fujishima 2011]

References:
[Attardi 1985] Attardi, D.G.; Margarit, I.; Tocchini-Valentini, G.P. Structural alterations in mutant precursors of the yeast tRNALeu3 gene which behave as defective substrates for a highly purified splicing endoribonuclease (1985), EMBO J., 4, 3289-3297.
[Peebles 1983] Peebles, C.L.; Gegenheimer, P.; Abelson, J. Precise excision of intervening sequences from precursor tRNAs by a membrane-associated yeast endonuclease (1983), Cell, 32, 525-536.
[Thompson 1989] Thompson, L.D.; Brandon, L.D.; Nieuwlandt, D.T.; Daniels, C.J. Transfer RNA intron processing in the halophilic archaebacteria (1989), Can. J. Microbiol., 35, 36-42.
[Thompson 1988] Thompson, L.D.; Daniels, C.J. A tRNA(Trp) intron endonuclease from Halobacterium volcanii. Unique substrate recognition properties (1988), J. Biol. Chem., 263, 17951-17959.
[Green 1990] Green, P.R.; Abelson, J.N. Highly purified transfer RNA splicing endonuclease from Saccharomyces cerevisiae (1990), Methods Enzymol., 181, 471-480.
[Gandini-Attardi 1990] Gandini-Attardi, D.; Baldi, I.M.; Mattoccia, E.; Tocchini-Valentini, G.P. Transfer RNA splicing endonuclease from Xenopus laevis (1990), Methods Enzymol., 181, 510-517.
[Thompson 1990] Thompson, L.D.; Daniels, C.J. Recognition of exon-intron boundaries by the Halobacterium volcanii tRNA intron endonuclease (1990), J. Biol. Chem., 265, 18104-18111.
[Miao 1993] Miao, F.; Abelson, J. Yeast tRNA-splicing endonuclease cleaves precursor tRNA in a random pathway (1993), J. Biol. Chem., 268, 672-677.
[Stange 1988] Stange, N.; Gross, H.J.; Beier, H. Wheat germ splicing endonuclease is highly specific for plant pre-tRNAs (1988), EMBO J., 7, 3823-3828.
[Baldi 1992] Baldi, M.I.; Mattoccia, E.; Bufardeci, E.; Fabri, S.; Tocchini-Valentini, G.P. Participation of the intron in the reaction catalyzed by the Xenopus tRNA splicing endonuclease (1992), Science, 255, 1404-1408.
[Li 1998] Li, H.; Trotta, C.R.; Abelson, J. Crystal structure and evolution of a transfer RNA splicing enzyme (1998), Science, 280, 279-284.
[Fabbri 1998] Fabbri, S.; Fruscoloni, P.; Bufardeci, E.; Di Nicola Negri, E.; Baldi, M.I.; Attardi, D.G.; Mattoccia, E.; Tocchini-Valentini, G.P. Conservation of substrate recognition mechanisms by tRNA splicing endonucleases (1998), Science, 280, 284-286.
[Kleman-Leyer 1997] Kleman-Leyer, K.; Armbruster, D.W.; Daniels, C.J. Properties of H. volcanii tRNA intron endonuclease reveal a relationship between the archaeal and eucaryal tRNA intron processing systems (1997), Cell, 89, 839-847.
[Trotta 1997] Trotta, C.R.; Miao, F.; Arn, E.A.; Stevens, S.W.; Ho, C.K.; Rauhut, R.; Abelson, J.N. The yeast tRNA splicing endonuclease: a tetrameric enzyme with two active site subunits homologous to the archaeal tRNA endonucleases (1997), Cell, 89, 849-858.
[Yoshihisa 2003] Yoshihisa, T.; Yunoki-Esaki, K.; Ohshima, C.; Tanaka, N.; Endo, T. Possibility of cytoplasmic pre-tRNA splicing: the yeast tRNA splicing endonuclease mainly localizes on the mitochondria (2003), Mol. Biol. Cell, 14, 3266-3279.
[Fruscoloni 2001] Fruscoloni, P.; Baldi, M.I.; Tocchini-Valentini, G.P. Cleavage of non-tRNA substrates by eukaryal tRNA splicing endonucleases (2001), EMBO Rep., 2, 217-221.
[Di Nicola Negri 1997] Di Nicola Negri, E.; Fabbri, S.; Bufardeci, E.; Baldi, M.I.; Gandini Attardi, D.; Mattoccia, E.; Tocchini-Valentini, G.P. The eucaryal tRNA splicing endonuclease recognizes a tripartite set of RNA elements (1997), Cell, 89, 859-866.
[Akama 2000a] Akama, K.; Junker, V.; Beier, H. Identification of two catalytic subunits of tRNA splicing endonuclease from Arabidopsis thaliana (2000), Gene, 257, 177-185.
[Li 2000] Li, H.; Abelson, J. Crystal structure of a dimeric archaeal splicing endonuclease (2000), J. Mol. Biol., 302, 639-648.
[Stephens 1997] Stephens, K.M.; Monnat, R.J., Jr.; Heath, P.J.; Stoddard, B.L. Crystallization and preliminary X-ray studies of I-CreI: a group I intron-encoded endonuclease from C. reinhardtii (1997), Proteins, 28, 137-139.
[Akama 2000b] Akama, K.; Junker, V.; Yukawa, Y.; Sugiura, M.; Beier, H. Splicing of arabidopsis tRNA(Met) precursors in tobacco cell and wheat germ extracts (2000), Plant Mol. Biol., 44, 155-165.
[Zhang 2004] Zhang, Y.; Li, H. Structure determination of a truncated dimeric splicing endonuclease in pseudo-face-centered space group P2(1)2(1)2 (2004), Acta Crystallogr. Sect. D, 60, 447-452.
[Yoshinari 2005a] Yoshinari, S.; Fujita, S.; Masui, R.; Kuramitsu, S.; Yokobori, S.; Kita, K.; Watanabe, Y. Functional reconstitution of a crenarchaeal splicing endonuclease in vitro (2005), Biochem. Biophys. Res. Commun., 334, 1254-1259.
[Calvin 2005] Calvin, K.; Hall, M.D.; Xu, F.; Xue, S.; Li, H. Structural characterization of the catalytic subunit of a novel RNA splicing endonuclease (2005), J. Mol. Biol., 353, 952-960.
[Tocchini-Valentini 2005] Tocchini-Valentini, G.D.; Fruscoloni, P.; Tocchini-Valentini, G.P. Coevolution of tRNA intron motifs and tRNA endonuclease architecture in archaea (2005), Proc. Natl. Acad. Sci. USA, 102, 15418-15422.
[Randau 2005] Randau, L.; Calvin, K.; Hall, M.; Yuan, J.; Podar, M.; Li, H.; Soll, D. The heteromeric Nanoarchaeum equitans splicing endonuclease cleaves noncanonical bulge-helix-bulge motifs of joined tRNA halves (2005), Proc. Natl. Acad. Sci. USA, 102, 17934-17939.
[Xue 2006] Xue, S.; Calvin, K.; Li, H. RNA recognition and cleavage by a splicing endonuclease (2006), Science, 312, 906-910.
[Lu 2008] Lu, J.; Esberg, A.; Huang, B.; Bystroem, A.S. Kluyveromyces lactis gamma-toxin, a ribonuclease that recognizes the anticodon stem loop of tRNA (2008), Nucleic Acids Res., 36, 1072-1080.
[Calvin 2008a] Calvin, K.; Xue, S.; Ellis, C.; Mitchell, M.H.; Li, H. Probing the catalytic triad of an archaeal RNA splicing endonuclease (2008), Biochemistry, 47, 13659-13665.
[Budde 2008] Budde, B.S.; Namavar, Y.; Barth, P.G.; Poll-The, B.T.; Nuernberg, G.; Becker, C.; van Ruissen, F.; Weterman, M.A.; Fluiter, K.; te Beek, E.T.; et al. tRNA splicing endonuclease mutations cause pontocerebellar hypoplasia (2008), Nat. Genet., 40, 1113-1118.
[Weitzer 2007a] Weitzer, S.; Martinez, J. hClp1: a novel kinase revitalizes RNA metabolism (2007), Cell Cycle, 6, 2133-2137.
[Calvin 2008b] Calvin, K.; Li, H. RNA-splicing endonuclease structure and function (2008), Cell. Mol. Life Sci., 65, 1176-1185.
[Yoshihisa 2007] Yoshihisa, T.; Ohshima, C.; Yunoki-Esaki, K.; Endo, T. Cytoplasmic splicing of tRNA in Saccharomyces cerevisiae (2007), Genes Cells, 12, 285-297.
[Kim 2007] Kim, Y.K.; Mizutani, K.; Rhee, K.H.; Nam, K.H.; Lee, W.H.; Lee, E.H.; Kim, E.E.; Park, S.Y.; Hwang, K.Y. Structural and mutational analysis of tRNA intron-splicing endonuclease from Thermoplasma acidophilum DSM 1728: catalytic mechanism of tRNA intron-splicing endonucleases (2007), J. Bacteriol., 189, 8339-8346.
[Calvin 2007] Calvin, K.; Li, H. Achieving specific RNA cleavage activity by an inactive splicing endonuclease subunit through engineered oligomerization (2007), J. Mol. Biol., 366, 642-649.
[Weitzer 2007b] Weitzer, S.; Martinez, J. The human RNA kinase hClp1 is active on 3 transfer RNA exons and short interfering RNAs (2007), Nature, 447, 222-226.
[Tocchini-Valentini 2007] Tocchini-Valentini, G.D.; Fruscoloni, P.; Tocchini-Valentini, G.P. The dawn of dominance by the mature domain in tRNA splicing (2007), Proc. Natl. Acad. Sci. USA, 104, 12300-12305.
[Okuda 2011] Okuda, M.; Shiba, T.; Inaoka, D.K.; Kita, K.; Kurisu, G.; Mineki, S.; Harada, S.; Watanabe, Y.; Yoshinari, S. A conserved lysine residue in the crenarchaea-specific loop is important for the crenarchaeal splicing endonuclease activity (2011), J. Mol. Biol., 405, 92-104.
[Gibb 2010] Gibb, E.A.; Edgell, D.R. Better late than early: delayed translation of intron-encoded endonuclease I-TevI is required for efficient splicing of its host group I intron (2010), Mol. Microbiol., 78, 35-46.
[Hirata 2011] Hirata, A.; Kitajima, T.; Hori, H. Cleavage of intron from the standard or non-standard position of the precursor tRNA by the splicing endonuclease of Aeropyrum pernix, a hyper-thermophilic Crenarchaeon, involves a novel RNA recognition site in the Crenarchaea specific loop (2011), Nucleic Acids Res., 39, 9376-9389.
[Fujishima 2011] Fujishima, K.; Sugahara, J.; Miller, C.S.; Baker, B.J.; Di Giulio, M.; Takesue, K.; Sato, A.; Tomita, M.; Banfield, J.F.; Kanai, A. A novel three-unit tRNA splicing endonuclease found in ultrasmall Archaea possesses broad substrate specificity (2011), Nucleic Acids Res., 39, 9695-9704.
[Yoshinari 2005b] Yoshinari, S.; Fujita, S.; Masui, R.; Kuramitsu, S.; Yokobori, S.; Kita, K.; Watanabe, Y. Functional reconstitution of an archaeal splicing endonuclease in vitro (2005), Nucleic Acids Symp. Ser., 49, 103-104.
[Tocchini-Valentini 2009] Tocchini-Valentini, G.D.; Fruscoloni, P.; Tocchini-Valentini, G.P. Processing of multiple-intron-containing pretRNA (2009), Proc. Natl. Acad. Sci. USA, 106, 20246-20251.
[Putti 2013] Putti, S.; Calandra, P.; Rossi, N.; Scarabino, D.; Deidda, G.; Tocchini-Valentini, G.P. Highly efficient, in vivo optimized, archaeal endonuclease for controlled RNA splicing in mammalian cells (2013), FASEB J., 27, 3466-3477.
[Dhungel 2012] Dhungel, N.; Hopper, A.K. Beyond tRNA cleavage: novel essential function for yeast tRNA splicing endonuclease unrelated to tRNA processing (2012), Genes Dev., 26, 503-514.
[Hirata 2012] Hirata, A.; Fujishima, K.; Yamagami, R.; Kawamura, T.; Banfield, J.F.; Kanai, A.; Hori, H. X-ray structure of the fourth type of archaeal tRNA splicing endonuclease: insights into the evolution of a novel three-unit composition and a unique loop involved in broad substrate specificity (2012), Nucleic Acids Res., 40, 10554-10566.
[Yamazaki 2011] Yamazaki, S.; Yoshinari, S.; Kita, K.; Watanabe, Y.; Kawarabayasi, Y. Identification of an entire set of tRNA molecules and characterization of cleavage sites of the intron-containing tRNA precursors in acidothermophilic crenarchaeon Sulfolobus tokodaii strain7 (2011), Gene, 489, 103-110.
[Tocchini-Valentini 2011] Tocchini-Valentini, G.D.; Fruscoloni, P.; Tocchini-Valentini, G.P. Evolution of introns in the archaeal world (2011), Proc. Natl. Acad. Sci. USA, 108, 4782-4787.
[Tocchini-Valentini 2012] Tocchini-Valentini, G.D.; Tocchini-Valentini, G.P. Avatar pre-tRNAs help elucidate the properties of tRNA-splicing endonucleases that produce tRNA from permuted genes (2012), Proc. Natl. Acad. Sci. USA, 109, 21325-21329.
[Popow 2011] Popow, J.; Englert, M.; Weitzer, S.; Schleiffer, A.; Mierzwa, B.; Mechtler, K.; Trowitzsch, S.; Will, C.L.; Luehrmann, R.; Soell, D.; Martinez, J. HSPC117 is the essential subunit of a human tRNA splicing ligase complex (2011), Science, 331, 760-764.
[Hirata 2019] Hirata, A. Recent insights into the structure, function, and evolution of the RNA-splicing endonucleases (2019), Front. Genet., 10, 103 .